Juvenile hormone III (cpd06588) in ModelSEED biochemistry

formula C16H26O3, charge 0, mass 266.0; SMILES COC(=O)/C=C(\C)CC/C=C(\C)CC[C@H]1OC1(C)C; InChIKey QVJMXSGZTCGLHZ-HONBPKQLSA-N

Synonyms: (+)-Juvenile hormone III; (10R)-Juvenile hormone III; JH III; Juvenile hormone 3; Methyl (2E,6E)-(10R)-10,11-epoxy-3,7,11-trimethyl-2,6-dodecadienoate; Methyl (R-(E,E))-9-(3,3-dimethyloxiranyl)-3,7-dimethyl-2,6-nonadienoate; Methyl 10,11-epoxy-3,7,11-trimethyl-trans,trans-(10R)-2,6-dodecadienoate; Methyl 10,11-epoxy-3,7,11-trimethyl-trans,trans-2,6-dodecadienoate

KEGG C09694; MetaCyc CPD-8838; ChEBI 27493

Formed in:
- NADPH + O2 + H+ + Methyl farnesoate => H2O + NADP + Juvenile hormone III (rxn11534, EC 1.14.13.-)
- S-Adenosyl-L-methionine + Juvenile hormone III acid <=> S-Adenosyl-homocysteine + Juvenile hormone III (rxn11537, EC 2.1.1.-)
- O2 + Methyl farnesoate + Reduced flavin <=> H2O + H+ + Juvenile hormone III + Flavin (rxn43729, EC 1.14.14.127)
- O2 + Methyl farnesoate + reduced [NADPH--hemoprotein reductase] <=> H2O + H+ + Juvenile hormone III + oxidized [NADPH--hemoprotein reductase] (rxn51781)
Consumed in:
- H2O + Juvenile hormone III <=> H+ + Methanol + Juvenile hormone III acid (rxn11535, EC 3.1.1.59)
- H2O + Juvenile hormone III <=> (10S)-Juvenile hormone III diol (rxn11539)
- Juvenile hormone III => 12-trans-Hydroxy juvenile hormone III (rxn11541)